ELF5 (E74-like factor 5 (ets domain transcription factor))
Signalling relations curated in SPIKE. Organism: Homo sapiens.

- Member of: ETS TFs (family)
- Interacts with: UBQLN4 (IP) [PMID 16713569]; RPS15A (IP) [PMID 16189514, 16713569]; SIRT6 (IP) [PMID 16189514, 16713569]